A pathway curated in 6 organisms.

Members:
- Cytochrome P450 monooxygenase aba1 (EC 1.-.-.-), 2 proteins
- Alpha-ionylideneethane synthase aba3 (EC 4.2.3.-, 4.2.3.47), 2 proteins: (2E,6E)-farnesyl diphosphate = (2Z,4E)-alpha-ionylideneethane + diphosphate; (2E,6E)-farnesyl diphosphate = (E)-beta-farnesene + diphosphate; (E)-beta-farnesene = (2Z,4E,6E)-allofarnesene; (2Z,4E,6E)-allofarnesene = (2Z,4E)-alpha-ionylideneethane
- Short-chain dehydrogenase/reductase aba4 (EC 1.1.1.-), 2 proteins
- Cytochrome P450 monooxygenase abl2 (EC 1.-.-.-), 2 proteins
- Cytochrome P450 monooxygenase ABA2 (EC 1.-.-.-), 2 proteins
- Alpha-ionylideneethane synthase ABA3 (EC 4.2.3.-, 4.2.3.47), 2 proteins: (2E,6E)-farnesyl diphosphate = (2Z,4E)-alpha-ionylideneethane + diphosphate; (2E,6E)-farnesyl diphosphate = (E)-beta-farnesene + diphosphate; (E)-beta-farnesene = (2Z,4E,6E)-allofarnesene; (2Z,4E,6E)-allofarnesene = (2Z,4E)-alpha-ionylideneethane
- Short-chain dehydrogenase/reductase ABA4 (EC 1.1.1.-), 2 proteins
- Cytochrome P450 monooxygenase ABA1 (EC 1.-.-.-), 2 proteins
- Cytochrome P450 monooxygenase aba2 (EC 1.-.-.-), 1 protein
- Cytochrome P450 monooxygenase abl1 (EC 1.-.-.-), 1 protein
- Alpha-ionylideneethane synthase abl3 (EC 4.2.3.-, 4.2.3.47), 1 protein: (2E,6E)-farnesyl diphosphate = (2Z,4E)-alpha-ionylideneethane + diphosphate; (2E,6E)-farnesyl diphosphate = (E)-beta-farnesene + diphosphate; (E)-beta-farnesene = (2Z,4E,6E)-allofarnesene; (2Z,4E,6E)-allofarnesene = (2Z,4E)-alpha-ionylideneethane

Pathway: Hormone biosynthesis.
